Organism: Rattus norvegicus
Source: CORUM
Cell line: Fresh liver from Sprague Dawley rat
Purification: coimmunoprecipitation; cosedimentation
Reference: PMID 9094723

Subunits (6):
- Sec22b (SEC22 homolog B, vesicle trafficking protein): Vesicle-trafficking protein SEC22b
- Gosr1 (golgi SNAP receptor complex member 1): Golgi SNAP receptor complex member 1
- Stx5 (syntaxin 5): Syntaxin-5
- Scfd1 (sec1 family domain containing 1): Sec1 family domain-containing protein 1
- Bet1 (Bet1 golgi vesicular membrane trafficking protein): BET1 homolog
- Gosr2 (golgi SNAP receptor complex member 2): Golgi SNAP receptor complex member 2

Complex: SNARE complex (Bet1, Gosr1, Gosr2, Scfd1, Stx5, Sec22b)
SNARE (N-ethylmaleimide-sensitive factor attachment protein receptor) complexes are responsible for membrane fusion in the secretory pathway. Syntaxin 5 was found in a complex with Golgi-associated SNARE of 28 kDa (GOS-28), rbet1, rsly1, and two novel proteins characterized as rat sec22b and membrin, both cytoplasmically oriented integral membrane proteins. The complex appears to recapitulate vesicle docking interactions of proteins originating from distinct compartments, since syntaxin 5, rbet1, and GOS-28 localize to Golgi membranes.
Synonyms: SNARE complex (Bet1, Gos-28, Membrin, Sly1, Stx5)
Functions: ER to Golgi vesicle-mediated transport; intra-Golgi vesicle-mediated transport; membrane budding; vesicle organization; vesicle fusion; synaptic vesicle transport; synaptic vesicle exocytosis; endoplasmic reticulum; Golgi apparatus; Golgi membrane
